MNXR189160: reaction in the MetaNetX namespace

Reaction: Reduced acceptor (MNXM1102420) + phenylglyoxylate (MNXM764) = (S)-mandelate (MNXM726677) + Acceptor (MNXM8975)
Not balanced or not checked.
Compounds:
- Reduced acceptor (MNXM1102420; sabiorkM:3063)
- phenylglyoxylate (MNXM764; chebi:36656), C8H5O3, charge -1, SMILES O=C([O-])C(=O)C1=CC=CC=C1
- (S)-mandelate (MNXM726677; chebi:17756), C8H7O3, charge -1, SMILES O=C([O-])[C@@H](O)C1=CC=CC=C1
- Acceptor (MNXM8975; keggC:C00028)
EC numbers: 1.1.3.15 ((S)-2-hydroxy-acid oxidase); 1.1.99.31 ((S)-mandelate dehydrogenase)

The same reaction in each source database:
- SABIO-RK 3551: (S)-Mandelate + Acceptor = Reduced acceptor + alpha-Oxo-benzeneacetic acid
